# RNA polymerase I upstream activating factor complex
Organism: Saccharomyces cerevisiae S288C
Complex Portal accession: CPX-1101
Also called: RNA polymerase I UAF; UAF; upstream activating factor complex

Binds tightly to the upstream element of the yeast Pol I promoter and is essential for a high level of transcription of the 35S rRNA gene. UAF has dual functions: both as a positive transcription factor for Pol I, and as a silencer for Pol II transcription of rRNA genes. Deletion of any one of the subunit protein genes encoding essential nonhistone proteins causes derepression of Pol II transcription of the 35S rRNA genes. The association of H3 and H4 with the other UAF components is important for the stability of UAF in vivo and, hence, for rRNA transcription by Pol I. Initiation of transcription requires the assembly of UAF, the core factor (CPX-1836), the TATA binding protein SPT15 (P13393), and RNAP-I (CPX-1664) with RRN3 (P36070) on the upstream element and core promoter. Upon transcription initiation, UAF, RRN3 and CF dissociate from the promoter.

Properties: MW = 200 kDa

Gene Ontology: nucleolar large rRNA transcription by RNA polymerase I (GO:0042790); nucleus (GO:0005634); RNA polymerase I upstream control element sequence-specific DNA binding (GO:0001165); RNA polymerase I upstream activating factor complex (GO:0000500); positive regulation of transcription by RNA polymerase I (GO:0045943)

Components:
1. HHF1 (Histone H4, UniProt P02309)
2. RRN10 (RNA polymerase I-specific transcription initiation factor RRN10, UniProt P38204)
3. RRN9 (RNA polymerase I-specific transcription initiation factor RRN9, UniProt P53437)
4. HHT1 (Histone H3, UniProt P61830)
5. RRN5 (RNA polymerase I-specific transcription initiation factor RRN5, UniProt Q02983)
6. UAF30 (Upstream activation factor subunit UAF30, UniProt Q08747)

Evidence: physical interaction evidence used in manual assertion (ECO:0000353); intact:EBI-1396134
References: PMID 14969726, PMID 16648483, PMID 16002464